Caption: Carotenoid biosynthetic pathway in maize; grain carotenoids are primarily produced in endosperm. Precursor pathways are summarized in black boxes. The a priori genes identified in this study are denoted in blue italics and are placed at the pathway step(s) executed by the enzyme that they encode. Gene abbreviations: 1-Deoxy-d-xylulose-5-phosphate synthase (dxs2 and dxs3); phytoene synthase (psy1); phytoene desaturase (vp5); plastid terminal oxidase (im1); lycopene ε-cyclase (lcyE); ε-ring hydroxylase (lut1); β-carotene hydroxylase (crtRB1); zeaxanthin epoxidase (zep1); carotenoid cleavage dioxygenase (ccd1), whitecap1 (wc1; a locus containing a varying number of copies of ccd1).
Paper: Eleven biosynthetic genes explain the majority of natural variation in carotenoid levels in maize grain. Christine H Diepenbrock, et al. Plant Cell. 2021 Apr;33(4):882-900. PMC8226291, F1
Pathway figure: Eleven biosynthetic genes explain the majority of natural variation in carotenoid levels in maize grain
